RHEA:85899: guanylylpyridinol-AMP + L-cysteinyl-[protein] = S-guanylylpyridinol-L-cysteinyl-[protein] + AMP + H(+)

Participants:
- guanylylpyridinol-AMP [guanylylpyridinol adenylate(2−)]: CHEBI:234400; formula C29H33N11O17P2, charge -2; SMILES Cc1c(O)nc(CC(=O)OP(=O)([O-])OC[C@H]2O[C@@H](n3cnc4c(N)ncnc43)[C@H](O)[C@@H]2O)c(C)c1OP(=O)([O-])OC[C@H]1O[C@@H](n2cnc3c(=O)[nH]c(N)nc32)[C@H](O)[C@@H]1O
- L-cysteinyl-[protein]: GENERIC:10131; reactive part L-cysteine residue (CHEBI:29950)
- S-guanylylpyridinol-L-cysteinyl-[protein]: GENERIC:20679; reactive part S-guanylylpyridinol-L-cysteine residue (CHEBI:235321)
- AMP [adenosine 5'-monophosphate(2−)]: CHEBI:456215; formula C10H12N5O7P, charge -2; SMILES Nc1ncnc2c1ncn2[C@@H]1O[C@H](COP(=O)([O-])[O-])[C@@H](O)[C@H]1O
- H(+) [hydron]: CHEBI:15378; formula H, charge 1; SMILES [H+]
Reaction SMILES (left to right): CC1=C(O)N=C(CC(=O)OP(=O)([O-])OC[C@H]2O[C@@H](N3/C=N\C4=C3N=CN=C4N)[C@H](O)[C@@H]2O)C(C)=C1OP(=O)([O-])OC[C@H]1O[C@@H](N2/C=N\C3=C2N=C(N)NC3=O)[C@H](O)[C@@H]1O.*N[C@@H](CS)C(*)=O>>*N[C@@H](CSC(=O)CC1=NC(O)=C(C)C(OP(=O)([O-])OC[C@H]2O[C@@H](N3/C=N\C4=C3N=C(N)NC4=O)[C@H](O)[C@@H]2O)=C1C)C(*)=O.NC1=NC=NC2=C1N=CN2[C@@H]1O[C@H](COP(=O)([O-])[O-])[C@@H](O)[C@H]1O.[H+]
Status: approved, chemically balanced.
Cross-references: MetaCyc RXN-25023

Enzymes curated in Swiss-Prot (11 proteins, 11 organisms):
- Methanocaldococcus jannaschii (strain ATCC 43067 / DSM 2661 / JAL-1 / JCM 10045 / NBRC 100440) (Methanococcus jannaschii): hcgF, Iron-guanylylpyridinol cofactor biosynthesis protein HcgF (Q58649; physiological direction left-to-right; experimental; PMID:25882909)
- Methanococcus aeolicus (strain ATCC BAA-1280 / DSM 17508 / OCM 812 / Nankai-3): hcgF, Iron-guanylylpyridinol cofactor biosynthesis protein HcgF (A6UUT0; physiological direction left-to-right; by sequence model)
- Methanococcus maripaludis (strain C5 / ATCC BAA-1333): hcgF, Iron-guanylylpyridinol cofactor biosynthesis protein HcgF (A4FXW8; physiological direction left-to-right; by sequence model)
- Methanococcus maripaludis (strain C6 / ATCC BAA-1332): hcgF, Iron-guanylylpyridinol cofactor biosynthesis protein HcgF (A9AB09; physiological direction left-to-right; by sequence model)
- Methanococcus maripaludis (strain C7 / ATCC BAA-1331): hcgF, Iron-guanylylpyridinol cofactor biosynthesis protein HcgF (A6VFM6; physiological direction left-to-right; by sequence model)
- Methanococcus maripaludis (strain DSM 14266 / JCM 13030 / NBRC 101832 / S2 / LL): hcgF, Iron-guanylylpyridinol cofactor biosynthesis protein HcgF (Q6LYQ3; physiological direction left-to-right; by sequence model)
- Methanococcus vannielii (strain ATCC 35089 / DSM 1224 / JCM 13029 / OCM 148 / SB): hcgF, Iron-guanylylpyridinol cofactor biosynthesis protein HcgF (A6UNU1; physiological direction left-to-right; by sequence model)
- Methanocorpusculum labreanum (strain ATCC 43576 / DSM 4855 / Z): hcgF, Iron-guanylylpyridinol cofactor biosynthesis protein HcgF (A2SU98; physiological direction left-to-right; by sequence model)
- Methanopyrus kandleri (strain AV19 / DSM 6324 / JCM 9639 / NBRC 100938): hcgF, Iron-guanylylpyridinol cofactor biosynthesis protein HcgF (Q8TZC1; physiological direction left-to-right; by sequence model)
- Methanothermobacter thermautotrophicus (strain ATCC 29096 / DSM 1053 / JCM 10044 / NBRC 100330 / Delta H) (Methanobacterium thermoautotrophicum): hcgF, Iron-guanylylpyridinol cofactor biosynthesis protein HcgF (O27216; physiological direction left-to-right; by sequence model)
- Methanothermobacter thermautotrophicus (strain Winter) (Methanobacterium thermoautotrophicum): hcgF, Iron-guanylylpyridinol cofactor biosynthesis protein HcgF (Q50521; physiological direction left-to-right; by sequence model)

Literature: PMID:25882909
